EC 5.4.99.21: 23S rRNA pseudouridine2604 synthase (BRENDA)
Reaction: 23S rRNA uridine2604 = 23S rRNA pseudouridine2604
Class: Isomerases > Intramolecular transferases > Transferring other groups
Synonyms: RluF, YjbC

Protein in Escherichia coli: rluF (P32684) [Sunita 2006, Alian 2009, Del Campo 2001, Czudnochowski 2014]
Reaction and mechanism in Escherichia coli: 23S rRNA uridine2604 = 23S rRNA pseudouridine2604 (the substrate of RluF undergoes radical structural rearrangements upon binding. The RluF target base lies in an RNA stem rather than in a flexible loop and the substrate conformational change requires disruption of multiple base pairs. This energetically costly process is driven by interactions of the RNA with the protein, a mechanism of RluF is proposed) [Alian 2009]
Substrates and products in Escherichia coli: 23S rRNA uridine2604 -> 23S rRNA pseudouridine2604 [Sunita 2006]; 23S rRNA uridine2604 -> 23S rRNA pseudouridine2604 (RluF does not modify U2604 in rRNA mutant stem-loops that lack the A2602 bulge and shows dramatically higher activity for a stem-loop with a mutation designed to facilitate A2602 refolding into the stem with concomitant RNA strand translation. The substrate of RluF undergoes radical structural rearrangements upon binding. The RluF target base lies in an RNA stem rather than in a flexible loop and the substrate conformational change requires disruption of multiple base pairs. This energetically costly process is driven by interactions of the RNA with the protein) [Alian 2009]; 23S rRNA uridine2604 -> 23S rRNA pseudouridine2604 (it appears that YjbC is not completely specific for uridine2604 but can, to a small extent also react with uridine2605. The enzyme has an essential aspartate residue, at position 107) [Del Campo 2001]
Function in Escherichia coli: malfunction (pseudouridine2604 is absent in the RluF-deletion strain) [Del Campo 2001]
Variants in Escherichia coli: D107N (inactive mutant enzyme) [Del Campo 2001]; D107T (inactive mutant enzyme) [Del Campo 2001]
Crystal structure in Escherichia coli: hanging-drop vapor-diffusion method, domain architecture and crystal structure of the catalytic domain of RluF at 2.6 A resolution. Limited proteolysis, mass spectrometry and N-terminal sequencing indicate that RluF has a distinct domain architecture, with the catalytic domain flanked at the N and C termini by additional domains connected to it by flexible linkers. The structure of the catalytic domain of RluF is similar to those of RsuA and TruB. Structural comparison of RluF with its closest structural homologues, RsuA and TruB, suggests possible functional roles for the N-terminal and C-terminal domains of RluF [Sunita 2006]; hanging-drop vapor-diffusion method, X-ray crystal structure of RluF bound to the isolated stemloop, in which uridine2604 is substituted by 5-fluorouridine to prevent catalytic turnover [Alian 2009]; crystal structure of Escherichia coli RluF in a complex with a 22-mer RNA substrate analog identical in sequence to the substrate rRNA stem-loop, except with the target U2604 substituted by 5-fluorouridine to block a late step in catalysis. The structure shows that association with RluF induces a rearrangement of the RNA stem-loop, resulting in a frame-shift in base pairing. A bulge in the RNA is induced to fold into the stem, causing the RNA 3' to the bulge to translate by 1nt, thereby flipping out U2604 into the active site [Czudnochowski 2014]
Cloning in Escherichia coli: expressed in Escherichia coli as a His-tagged fusion protein [Czudnochowski 2014]
Purification in Escherichia coli: full-length RluF and N-terminal, 65-residue-truncated RulF (DELTARulF) [Sunita 2006]; using Ni-NTA chromatography [Czudnochowski 2014]
Names used in Escherichia coli: RluF [Sunita 2006, Alian 2009, Del Campo 2001, Czudnochowski 2014]; YjbC [Del Campo 2001]

References:
[Sunita 2006] Sunita, S.; Zhenxing, H.; Swaathi, J.; Cygler, M.; Matte, A.; Sivaraman, J. Domain organization and crystal structure of the catalytic domain of E.coli RluF, a pseudouridine synthase that acts on 23S rRNA (2006), J. Mol. Biol., 359, 998-1009.
[Alian 2009] Alian, A.; DeGiovanni, A.; Griner, S.L.; Finer-Moore, J.S.; Stroud, R.M. Crystal structure of an RluF-RNA complex: a base-pair rearrangement is the key to selectivity of RluF for U2604 of the ribosome (2009), J. Mol. Biol., 388, 785-800.
[Del Campo 2001] Del Campo, M.; Kaya, Y.; Ofengand, J. Identification and site of action of the remaining four putative pseudouridine synthases in Escherichia coli (2001), RNA, 7, 1603-1615.
[Czudnochowski 2014] Czudnochowski, N.; Ashley, G.W.; Santi, D.V.; Alian, A.; Finer-Moore, J.; Stroud, R.M. The mechanism of pseudouridine synthases from a covalent complex with RNA, and alternate specificity for U2605 versus U2604 between close homologs (2014), Nucleic Acids Res., 42, 2037-2048.